Regulator: IFNLR1
Type: protein
Organism: Homo sapiens
Identifier: Q8IU57
Protein name: Interferon lambda receptor 1

Targets:
IFNLR1 up-regulates JAK1 by binding. PMID 15120645
IFNLR1 up-regulates TYK2 by binding. PMID 15120645